di-2-(ethylhexyl)phosphoric acid
organism not stated, Comparative Toxicogenomics Database, MeSH C007377

Di-2-(ethylhexyl)phosphoric acid results in decreased expression of:
- POU5F1 (PMID 37027338)
